microRNA: hsa-miR-718
Species: Homo sapiens
Database: miRTarBase
Content: experimentally tested microRNA to target interactions; genes are those of the organism named

Repressed targets with strong evidence (3):
- HOXB8 (homeobox B8): qRT-PCR, Luciferase reporter assay/Microarray, Western blot; PMID 25584485
- PTEN (phosphatase and tensin homolog): Immunohistochemistry, Luciferase reporter assay, Microarray, qRT-PCR, Western blot; Luciferase reporter assay, Microarray, Western blot (site UGCAUGCAGAUGGAAGGGGUGGAAC); PMID 25107449, 25104021
- VEGFA (vascular endothelial growth factor A): Luciferase reporter assay, Western blot (site AGGGCGAGACUCCCCGCCTTCCAUUCC); PMID 24815691

Weak evidence from HITS-CLIP, PMID 19536157 (1):
- ADCY5 (adenylate cyclase 5)

Weak evidence from HITS-CLIP, PMID 23313552 (1):
CNDP1

Weak evidence from HITS-CLIP, PMID 23824327 (7):
CIB2, FPR3, GOSR1, MMAB, SIX5, STK40, ZNF551

Weak evidence from PAR-CLIP, HITS-CLIP, PMID 21572407 (1):
COXFA4L3

Weak evidence from PAR-CLIP, PMID 21572407 (1):
ASH1L

Weak evidence from PAR-CLIP, PMID 22291592 (1):
- JMJD1C (jumonji domain containing 1C)
